bis(2-ethylhexyl) 2,3,4,5-tetrabromophthalate
Oryzias latipes, Comparative Toxicogenomics Database, MeSH C576262

Interactions in context:
- [bis(2-ethylhexyl) 2,3,4,5-tetrabromophthalate co-treated with 2-ethylhexyl 2,3,4,5-tetrabromobenzoate] results in increased expression of ANXA10 mRNA (PMID 25461741)
- [bis(2-ethylhexyl) 2,3,4,5-tetrabromophthalate co-treated with 2-ethylhexyl 2,3,4,5-tetrabromobenzoate] results in decreased expression of CYP17 mRNA (PMID 25461741)
- [bis(2-ethylhexyl) 2,3,4,5-tetrabromophthalate co-treated with 2-ethylhexyl 2,3,4,5-tetrabromobenzoate] results in decreased expression of ESR1 mRNA (PMID 25461741)
- [bis(2-ethylhexyl) 2,3,4,5-tetrabromophthalate co-treated with 2-ethylhexyl 2,3,4,5-tetrabromobenzoate] results in decreased expression of ESR2 mRNA (PMID 25461741)
- [bis(2-ethylhexyl) 2,3,4,5-tetrabromophthalate co-treated with 2-ethylhexyl 2,3,4,5-tetrabromobenzoate] results in decreased expression of HSD3B1 mRNA (PMID 25461741)
- [bis(2-ethylhexyl) 2,3,4,5-tetrabromophthalate co-treated with 2-ethylhexyl 2,3,4,5-tetrabromobenzoate] results in decreased expression of INHBA mRNA (PMID 25461741)
- [bis(2-ethylhexyl) 2,3,4,5-tetrabromophthalate co-treated with 2-ethylhexyl 2,3,4,5-tetrabromobenzoate] results in increased expression of VIT-6 mRNA (PMID 25461741)

Effects on cell and tissue processes:
- [bis(2-ethylhexyl) 2,3,4,5-tetrabromophthalate co-treated with 2-ethylhexyl 2,3,4,5-tetrabromobenzoate] results in decreased negative regulation of oviposition (PMID 25461741)
